Pathway figure: 5-Fluorouracil pathway
Paper: Methylenetetrahydrofolate reductase genetic polymorphisms and toxicity to 5-FU-based chemoradiation in rectal cancer. F Thomas, et al. Br J Cancer. 2011 Nov 22;105(11):1654-1662. PMC3242600, F1

Caption: 5-Fluorouracil pathway. Abbreviations: DPD=dihydropyrimidine dehydrogenase; FUH2=dihydrofluorouracil; F-UPA=fluoro-β-ureidopropionate; F-BAL=5-fluoro-β-alanine; FUR=fluorouridine; FUMP=fluorouridine monophosphate; FUDP=fluorouridine diphosphate; FUTP=fluorouridine triphosphate; FUdR=5-fluorodeoxyuridine; dUMP=deoxyuridine 5′-monophosphate; dTMP=deoxythymidine 5′-monophosphate; dTDP=deoxythymidine 5′-diphosphate; dTTP=deoxythymidine 5′-triphosphate; 5–10-CH2THF=5–10-methylenetetrahydrofolate; 5-CH3THF=5-methyltetrahydrofolate; THF=tetrahydrofolate; DHF=dihydrofolate; MTHFR=methylenetetrahydrolate reductase; MS=methionine synthetase.
